phosphopolyprenol glucosyltransferase
EC 2.4.1.78
Class: Transferases > Glycosyltransferases > Hexosyltransferases
Systematic name: UDP-glucose:phosphopolyprenol D-glucosyltransferase
Also called: uridine diphosphoglucose-polyprenol monophosphate glucosyltransferase; UDP-glucose:polyprenol monophosphate glucosyltransferase

## Reaction
  UDP-glucose + polyprenyl phosphate = UDP + polyprenylphosphate-glucose

## Reactions in KEGG
  UDP-glucose + Polyprenyl phosphate <=> UDP + Polyprenylphosphate-glucose (R03190)

## Substrates
  UDP-glucose; polyprenyl phosphate

## Products
  UDP; polyprenylphosphate-glucose

## Comment
  Ficaprenyl phosphate is the best substrate; other polyprenols can also act as substrates, but more slowly.

## History
  EC 2.4.1.78 created 1976

## References
  Jankowski W et al. Formation of polyprenol monophosphate glucose in Shigella flexneri. Biochim Biophys Acta 337:153-62 (1974) PMID:4373050
